Automatic matches of the figure's words to Homo sapiens gene names (unchecked): HK2, GPI, PFKFB4, PFKFB3, PFKFB1, PFKFB2, F2, FBP1, ALDOB, ALDOA, FAS, LDHA, LDHB

Caption: Differentiated hepatocytes use the reversal glucose transporter, GLUT2, for the uptake and export of glucose. The first committed step in glucose metabolism is attenuated because it is catalysed by the low-affinity hexokinase, HK4 (also known as glucokinase). The three committed steps in glucose metabolism could be reversed by the gluconeogenic enzymes (dark red). Glucose-6-phosphatase (G6Pase) dephosphorylates glucose-6-phosphate (G6P) back to glucose. Fructose-1,6-bisphosphatase (FBP1) dephosphorylates fructose-1,6-bisphosphate (F1,6BP) back to fructose-6-phosphate (F6P) and phosphoenolpyruvate carboxykinase (PEPCK) reverses the last committed step in glycolysis by converting oxaloacetate (OAA) to phosphoenolpyruvate (PEP), both in the mitochondria by the mitochondrial enzyme, PEPCK-M, and in the cytoplasm by PEPCK-C. In hepatocellular carcinoma the suppression of HK4 expression and the induction of the high-affinity hexokinase HK2 and by suppressing the expression of gluconeogenic (HCC), glucose metabolism is accelerated by the expression of GLUT1, enzymes. Unlike differentiated hepatocytes, HCC cells express relatively high levels of aldolase A (ALDOA), they express pyruvate kinase M2 (PKM2) instead of PKL, and they elevate the expression of lactate dehydrogenase A (LDHA; shown in bold). The thickness of the arrows indicates relative flux. 1,3BPG, 1,3-bisphosphoglycerate; 2PG, 2-phosphoglycerate; 3PG, 3-phosphoglycerate; α-KG, α-ketoglutarate; AcCoA, acetyl-CoA; F2,6BP, fructose-2,6-bisphosphate; F6P, fructose-6-phosphate; FAS, fatty acid synthesis; G3P, glyceraldehyde-3-phosphate; GPI, glucose-6-phosphate isomerase; PFK1, phosphofructokinase 1; PFKFB, 6-phosphofructo 2-kinase/fructose-2,6-bisphosphatase; PPP, pentose phosphate pathway; TCA, tricarboxylic acid.
Paper: Reprogramming glucose metabolism in cancer: can it be exploited for cancer therapy?. Nissim Hay. Nat Rev Cancer. ;16(10):635-649. PMC5516800, F6
Pathway figure: Reprogramming glucose metabolism in cancer: can it be exploited for cancer therapy?
